L-asparagine degradation III (mammalian) in Acinetobacter baylyi ADP1
Subsystem of OptFlux repository model iAbaylyiV4, a genome-scale metabolic model of Acinetobacter baylyi ADP1. It holds 1 reaction and 2 genes.
The model file names no subsystems; reactions are grouped by the subsystem or pathway that their identifiers have in BiGG, VMH, KEGG or MetaCyc, so a group may be only a fragment of its pathway.

1. aspartate aminotransferase
   oxaloacetate + l-glutamate <=> 2-oxoglutarate + l-aspartate  (cytosol)
   Genes: ACIAD_RS11695 [ACIAD2574] or ACIAD_RS09575 [ACIAD2087]